Organism: Homo sapiens
Source: UniProt tissue, tissue

Members (19):
ADAMTSL3, ASXL3, BLK, CACNA1D, CDKAL1, CELA2A, DDX42, FBP1, FFAR4, GDNF, KCNA5, KCNJ1, LMX1B, NIPAL1, PRKCI, RESP18, SETD7, SPTBN4, TBC1D4

Category: Pancreatic islets